Organism: Saccharomyces cerevisiae S288C
Source: Gene Ontology annotations (SGD)

Targets (1):
- UBR1 (S000003416), E3 ubiquitin-protein ligase UBR1: target of ubiquitin-protein transferase regulator activity, mutant phenotype, during or as part of cellular response to stress, PMID 29861160; target of ubiquitin-protein transferase regulator activity, physical interaction, during or as part of cellular response to stress, PMID 29861160

Protein: ROQ1
Regulator gene: S000003680, Roq1p
